STAU1 (staufen double-stranded RNA binding protein 1)
Homo sapiens, PhosphoSitePlus regulatory sites

Protein type: RNA-binding
UniProt: O95793-2

Modified sites with a known effect (2):
- S20 phosphorylation: DPYSRMQsTYNYNMR | domain dsrm | process: cell growth, inhibited; apoptosis, induced; RNA stability, induced; translation, inhibited | PMID 35806349
- T21 phosphorylation: PYSRMQStYNYNMRG | domain dsrm | process: cell growth, induced | PMID 35806349
